1,4-Naphthoquinone (cpd01703) in ModelSEED biochemistry

formula C10H6O2, charge 0, mass 158.0; SMILES O=C1C=CC(=O)c2ccccc21; InChIKey FRASJONUBLZVQX-UHFFFAOYSA-N

Synonyms: 1,4-Naphthalenedione; 1,4-naphthalenedione

KEGG C02617; MetaCyc CPD0-954

Formed in:
- Naphthalene-1,4-diol <=> 2 H+ + 1,4-Naphthoquinone (rxn04826)
- 1-4-Dihydroxy-2-naphthoate => CO2 + H+ + 1,4-Naphthoquinone (rxn25368)
- H+ + 1-4-Dihydroxy-2-naphthoate + Acceptor <=> CO2 + 1,4-Naphthoquinone + Donor-H2 (rxn46172)
Consumed in:
- 1,4-Naphthoquinone => Juglone (rxn25369)
- O2 + 1,4-Naphthoquinone + Donor-H2 <=> H2O + Juglone + Acceptor (rxn46868)